MNXR132661: nucleoside-diphosphate kinase

Reaction: CTP + ADP = ATP + CDP
Not balanced or not checked.
Compounds:
- CTP (MNXM1103718; chebi:37563), C9H12N3O14P3, charge -4, SMILES NC1=NC(=O)N([C@@H]2O[C@H](COP(=O)([O-])OP(=O)([O-])OP(=O)([O-])[O-])[C@@H](O)[C@H]2O)C=C1
- ADP (MNXM40333; chebi:456216), C10H12N5O10P2, charge -3, SMILES NC1=NC=NC2=C1N=CN2[C@@H]1O[C@H](COP(=O)([O-])OP(=O)([O-])[O-])[C@@H](O)[C@H]1O
- ATP (MNXM3; chebi:30616), C10H12N5O13P3, charge -4, SMILES NC1=NC=NC2=C1N=CN2[C@@H]1O[C@H](COP(=O)([O-])OP(=O)([O-])OP(=O)([O-])[O-])[C@@H](O)[C@H]1O
- CDP (named as in the source reaction)
EC numbers: 2.7.4.6 (nucleoside-diphosphate kinase)

The same reaction in each source database:
- SABIO-RK 208: ATP + CDP = ADP + CTP
